Ortholog: ESX secretion-associated protein EspB
KEGG ortholog K27099
Symbol: espB

Functional classification:
KEGG Orthology (KO) > Brite Hierarchies > Protein families: signaling and cellular processes > Secretion system
Secretion system > Type VII secretion system > ESX secretion system protein

Genes in model organisms:
Mycobacterium tuberculosis H37Rv: espB

References:
Bitter W et al. Systematic genetic nomenclature for type VII secretion systems. PLoS Pathog 5:e1000507 (2009) doi:10.1371/journal.ppat.1000507
Chen JM et al. Mycobacterium tuberculosis EspB binds phospholipids and mediates EsxA-independent virulence. Mol Microbiol 89:1154-66 (2013) doi:10.1111/mmi.12336
